The mechanism of AB toxicity
β-Amyloid: the key peptide in the pathogenesis of Alzheimer’s disease. Xiaojuan Sun, et al. Front Pharmacol. 2015;6:221. PMC4588032, F1

(A) The mechanism of Aβ toxicity. Accumulating Aβ will initially results in Aβ oligomerization, gradually deposits as the forms of fibrils and senile plaques. Furthermore, Aβ aggregation alters the kinase/phosphatase activity that leads to the Tau protein hyperphosphorylated, which causes the formation of neurofibrillary tangles (NFTs), and eventual synaptic and neuronal dysfunction and AD. (B) The proteolytic processing of the amyloid precursor protein (APP) and Aβ biogenesis. APP is a transmembrane glycoprotein with a large luminal domain and a short cytoplasmic domain, and it is processed through amyloidogenic or non-amyloidogenic pathway. The amyloidogenic pathway is the process of Aβ biogenesis: APP is firstly cleaved by β-secretase, producing soluble β-APP fragments (sAPPβ) and C-terminal β fragment (CTFβ, C99), and C99 is further cleaved by γ-secretase, generating APP intracellular domain (AICD) and Aβ. The non-amyloidogenic pathway is an innate way to prevent the generation of Aβ, as APP is firstly recognized by α-secretase within Aβ domain, generating soluble α-APP fragments (sAPPα) and C-terminal fragment α (CTFα, C83), C83 is then cleaved by γ-secretase, producing non-toxic P3 and AICD fragments.
